Automatic matches of the figure's words to Homo sapiens gene names (unchecked): SGCE, PDE4A, NOS1, SSPN, PDE3B, PDE3A, PDE8A, PDE4D, SNTG2, PDE6A, PDE4B, PDE2A, PDE6C, PDE10A, PDE7B, SGCB, PDE4C, PDE9A, SNTB1, UTRN, DTNB, SNTA1, SNTG1, PDE1C, PDE1A, NT5C2, SGCZ, PDE1B, SGCD, PDE11A, PDE8B, DMD, DTNA, SGCA, DAG1, PDE6B, PDE7A

Caption: c-di-GMP regulatory pathway. c-di-GMP is synthesized from two GTPs by GGDEF domain DGCs. c-di-GMP is hydrolyzed by EAL domain PDEAs into the linear pGpG before being hydrolyzed by other PDEs into two GMPs. HD-GYP domain PDEs hydrolyze c-di-GMP completely into two GMPs. Numerous studies have shown that c-di-GMP activates EPS production and biofilm formation but inhibits motility and virulence. These processes are regulated by c-di-GMP through a variety of pathways, as discussed in the text. PilZ domain proteins are one class of c-di-GMP sensor, although others likely exist. The mechanism(s) by which PilZ domain proteins transduce changes in c-di-GMP into downstream physiological effects is unknown.
Paper: Roles of Cyclic Diguanylate in the Regulation of Bacterial Pathogenesis. Rita Tamayo, et al. Annu Rev Microbiol. ;61:131-148. PMC2776827, Figure 1
Pathway figure: c-di-GMP regulatory pathway
